MNXR174736: monosaccharide-transporting ATPase

Reaction: H(+) [side 1] + ADP [side 1] + L-oleandrose [side 1] + phosphate [side 1] = ATP [side 1] + L-oleandrose [side 2] + H2O [side 1]
Mass and charge balanced. Transport between compartments.
Compounds:
- H(+) (MNXM1; mnx:PROTON), H, charge 1, SMILES [H+]
- ADP (MNXM40333; chebi:456216), C10H12N5O10P2, charge -3, SMILES NC1=NC=NC2=C1N=CN2[C@@H]1O[C@H](COP(=O)([O-])OP(=O)([O-])[O-])[C@@H](O)[C@H]1O
- L-oleandrose (MNXM59498; metacycM:CPD-13948), C7H14O4, charge 0, SMILES CO[C@H]1CC(O)O[C@@H](C)[C@@H]1O
- phosphate (MNXM9; chebi:43474), HO4P, charge -2, SMILES [H]OP(=O)([O-])[O-]
- ATP (MNXM3; chebi:30616), C10H12N5O13P3, charge -4, SMILES NC1=NC=NC2=C1N=CN2[C@@H]1O[C@H](COP(=O)([O-])OP(=O)([O-])OP(=O)([O-])[O-])[C@@H](O)[C@H]1O
- H2O (WATER; mnx:WATER), H2O, charge 0, SMILES [H]O[H]
EC numbers: 3.6.3.17 (Transferred entry: 7.5.2.8)

The same reaction in each source database:
- ModelSEED rxn18414 (monosaccharide-transporting ATPase; 3.6.3.17-RXN.ce.metaexp.CPD-13948_CPD-13948; ATP phosphohydrolase (monosaccharide-importing)): H2O [inside] + ATP [inside] + L-oleandrose [outside] = ADP [inside] + Phosphate [inside] + H+ [inside] + L-oleandrose [inside]
